Regulation of TNF-R1signaling pathways during apoptosis
Cleavage of the death domain kinase RIP by Caspase-8 prompts TNF-induced apoptosis. Yong Lin, et al. Genes Dev. 1999 Oct 1;13(19):2514-2526. PMC317073, F7

Regulation of TNF-R1signaling pathways during apoptosis. When cells undergo TNF-induced apoptosis, RIP is cleaved by Caspase-8. Although cleavage of BID and other caspases activates death pathways, cleavage of RIP neutralizes the protective effect of NF-κB. RIP mediates TNF-induced NF-κB activation through IκB kinase (IKK) () and TRAF2 transduces TNF signaling by activating MEKK/JNKK/JNK pathway ().

Candidate Homo sapiens genes, from OCR of the figure and alias matching: TRADD, FADD, TRAF2, BID
